Beta-catenin/Foxo diverts TGFB signaling from a profibrotic to an anti-inflammatory pathway
Redirecting TGF-β Signaling through the β-Catenin/Foxo Complex Prevents Kidney Fibrosis. Xi Qiao, et al. J Am Soc Nephrol. 2018 Feb;29(2):557-570. PMC5791062, F8

β-catenin/Foxo diverts TGF-β signaling from a profibrotic to an anti-inflammatory pathway. Diagram depicting the mechanism by which TGF-β signaling can be diverted from profibrotic to anti-inflammatory by shifting β-catenin from TCF to Foxo binding (symbols and arrows in red).

Possible Mus musculus genes, matched automatically to the figure's text: Ctnnb1, H1, Foxp3, ti
